Bradykinin system, hyperactivated leads to Hyperinflammation
Key event relationship 2357, AOP-Wiki
Upstream event: Bradykinin system, hyperactivated
Downstream event: Hyperinflammation

Part of:
- Decreased fibrinolysis and activated bradykinin system leading to hyperinflammation (AOP 392)

Description:
Bradykinin (BK) plays an important role in the kinin-kallikrein system (KKS) as a regulator of blood pressure and can induce vasodilation, increase blood flow, as well as hypotension. BK is also an important part of the inflammatory process after injury, inducing pain stimulation, and increased vascular permeability (Maas, 10.1007/s12016-016-8540-0). The bradykinin system gets activated through various methods, including nanoparticles and SARS-COV-2 via the contact activation system (Maas, 10.1007/s12016-016-8540-0).
Activation of the bradykinin system increases production of bradykinin. Bradykinin increases vascular permeability and activates endothelial cells(Garvin 2020 doi: 10.7554/eLife.59177). Vascular permeability is present in covid-19 patients with severe vascular damage and neutrophil infiltration (Carvalho 2021 doi: 10.1038/s41577-021-00522-1). Endothelial cell activation by bradykinin causes loss of anti-inflammatory properties and recruitment of proinflammatory mediators such as an increase in IL6, CXCL10, TNF as well as hyperactivation of CD4+ and CD8+, and increased numbers of monocytes, including plasmablast-like neutrophils and eosinophils, all hallmarks of a hyperinflammatory state (Bernard 2020 doi: 10.3390/v13010029). IL-6, activated by bradykinin’s activation of the endothelium, also exacerbates hyperinflammation.

Biological plausibility:
Activation of the bradykinin system increases production of bradykinin. Bradykinin increases vascular permeability by DABK binding to B1 receptor, leading to leaky blood vessels (Garvin 2020 doi: 10.7554/eLife.59177), activated RAS and BK which leads to increased permeability of endothelium, (Bernard 2020 doi: 10.3390/v13010029) and bradykinin binding to bradykinin receptor 2 leading to endothelium dysfunction (Zwaveling 2020 doi: 10.1016/j.jaci.2020.08.038). Patients suffering from severe COVID-19 have had evidence of vascular damage, neutrophil infiltration and neutrophil extracellular traps inside micro-vessels (Carvalho 2021 doi: 10.1038/s41577-021-00522-1).
RAAS dysfunction and bradykinin system activation causes Endothelial dysfunction, leading to immunothrombosis and induction of a pro-thrombotic state, causing hyperinflammation and increased platelets (Bernard 2020 doi: 10.3390/v13010029). The endothelial dysfunction also causes loss of anti-inflammatory properties and recruitment of proinflammatory mediators such as an increase in IL6, CXCL10, TNF, hyperactivation of CD4+ and CD8+, and increased numbers of monocytes, including plasmablast-like neutrophils and eosinophils, all hallmarks of a hyperinflammatory state (Ekdahl 2019 doi: 10.1080/14686996.2019.1625721). Bradykinin also activates pathways to proinflammatory cytokine production for cytokines such as IL6, and IL6 exacerbates hyperinflammation (Bernard 2020 doi: 10.3390/v13010029). Finally, bradykinin activation is activated by nanomaterials and specifically coagulation factor XII (F12), and due to the bradykinin system being activated via the contact system, the coagulation cascade is activated as well, leading to increased production of fibrinogen and fibrin, leading to more production of D-dimers, a biomarker for hyperinflammation (Maas, 10.1007/s12016-016-8540-0).

Empirical evidence:
description | reference
Review study that details the vascular complications the Bradykinin storm has in covid-19 and discusses bradykinin’s role in inflammation and how bradykinin leads to Vasodilation and increased vascular permeability | McCarthy et al, 2021. https://doi.org/10.1016/j.vph.2020.106826
Review study that discusses how bradykinin causes vascular permeability through BDKRB1 receptor by BK1-8, which also causes neutrophil recruitment, leakage of fluid into the lungs and increased inflammatory cells | Garvin 2020 doi: 10.7554/eLife.59177
A review study that discusses endothelium cell infection by SARS-COV-2. Activated RAAS system and bradykinin system activation leads to endothelial cell dysfunction from increased bradykinin. That endothelial cell dysfunction causes immunothrombosis and induces a pro-thrombotic state, leading to hyperinflammation. | Bernard 2020 doi: 10.3390/v13010029
A review study discussing how pulmonary edema can be caused by bradykinin in SARS-COV-2 and how increase in endothelial cell permeability is caused by bradykinin binding to the Bradykinin 2 receptor | Zwaveling 2020 doi: 10.1016/j.jaci.2020.08.038
A review study of immunological insights of COVID-19 patients. Patients suffering from severe COVID-19 have had evidence of vascular damage, neutrophil infiltration and neutrophil extracellular traps inside micro-vessels | Carvalho 2021 doi: 10.1038/s41577-021-00522-1
A review study of the innate immunity study in humans that discusses how endothelial cell dysfunction causes loss of anti-inflammatory properties and recruitment of proinflammatory mediators,markers of hyperinflammation | Ekdahl 2019 doi: 10.1080/14686996.2019.1625721
A review study of vascular permeability, how it gets caused by bradykinin, and how it can lead to hyperinflammation | Welsh 2015 doi: 10.3109/03009734.2015.1064501
A review study that discusses bradykinin induced vascular complications due to COVID-19 and how bradykinin leads to vascular permeability and vasodilation | McCarthy, https://doi.org/10.1016/j.vph.2020.106826)

References:
1. Bernard, I. Limonta, D. Mahal, L. Hobman, T. Endothelium Infection and Dysregulation by SARS-CoV-2: Evidence and Caveats in COVID-19. Viruses 2021, 13(1), 29; https://doi.org/10.3390/v13010029
2. Carvalho, T. Krammer, F. Iwasaki, A. The first 12 months of COVID-19: a timeline of immunological insights. Nature Reviews Immunology. volume 21, pages 245–256 (2021). doi: 10.1038/s41577-021-00522-1
3. Ekdahl, K. Fromell, K. Mohlin, C. Teramura, Y. Nilsson, B. A human whole-blood model to study the activation of innate immunity system triggered by nanoparticles as a demonstrator for toxicity. Science and Technology of Advanced Materials. Volume 20, 2019- Issue 1. Page 688-698. doi: 10.1080/14686996.2019.1625721
4. Garvin et al. A mechanistic model and therapeutic interventions for COVID-19 involving a RAS-mediated bradykinin storm. eLife 2020;9:e59177 DOI: 10.7554/eLife.59177
5. Hofman, Z., de Maat, S., Hack, C.E. et al. Bradykinin: Inflammatory Product of the Coagulation System. Clinic Rev Allerg Immunol 51, 152–161 (2016). https://doi.org/10.1007/s12016-016-8540-0
6. McCarthy, C. Wilczynski, S. Wencesiaum C. Webb, R .A new storm on the horizon in COVID-19: Bradykinin-induced vascular complications. Vascular Pharmacology, 137. https://doi.org/10.1016/j.vph.2020.106826
7. Welsh, L. Vascular permeability—the essentials. Upsala Journal of Medical Sciences. Volume 120, 2015-Issue 3. Pages 135-143. https://doi.org/10.3109/03009734.2015.1064501
8. Zwaveling, S. Wijk, R. Karim, F. Pulmonary edema in COVID-19: Explained by bradykinin? Allergy Clin Immunol. 2020 Dec; 146(6): 1454–1455. DOI:10.1016/j.jaci.2020.08.038